A KEGG ortholog group

[Reactions catalysed]
- dTDP-4-oxo-2,6-dideoxy-D-glucose + Reduced ferredoxin + H+ <=> dTDP-4-oxo-2,3,6-trideoxy-D-glucose + H2O + Oxidized ferredoxin (R08930)

[Pathways]
- Polyketide sugar unit biosynthesis (map00523)
- Metabolic pathways (map01100)
- Biosynthesis of secondary metabolites (map01110)
- Biosynthesis of nucleotide sugars (map01250)

[Modules]
- dTDP-D-forosamine biosynthesis (M00802)

[Functional classification]
- Enzymes > 4. Lyases > 4.2  Carbon-oxygen lyases > 4.2.1  Hydro-lyases > 4.2.1.164  this ortholog

This ortholog is dTDP-4-dehydro-2,6-dideoxy-D-glucose 3-dehydratase.
KEGG ortholog K13328
Symbol: spnQ
EC: 4.2.1.164

[Cross-references]
- COG: COG0399

[References]
- Hong L et al. In vitro characterization of the enzymes involved in TDP-D-forosamine biosynthesis in the spinosyn pathway of Saccharopolyspora spinosa. J Am Chem Soc 130:4954-67 (2008) doi:10.1021/ja0771383
- Waldron C et al. Cloning and analysis of the spinosad biosynthetic gene cluster of Saccharopolyspora spinosa. Chem Biol 8:487-99 (2001) doi:10.1016/S1074-5521(01)00029-1
